Lipidomics in translational research and the clinical significance of lipid-based biomarkers
Lipidomics in translational research and the clinical significance of lipid-based biomarkers. Daniel J. Stephenson, et al. Transl Res. ;189:13-29. PMC5659874, Figure 6

An overview of the sphingolipid biosynthetic pathway is depicted. In the de novo biosynthesis of ceramide, serine and palmitoyl-CoA are initially condensed by serine-palmitoyl transferase followed by three additional enzymatic steps involving a reductase, synthase, and desaturase respectively. Ceramide, thus produced, can be further metabolized to ceramide-1-phosphate via ceramide kinase, sphingomyelin via sphingomyelin synthases, and sphingosine via ceramidases. Sphingosine can be further converted to sphingosine-1-phosphate by the action of sphingosine kinases.
